Reaction: 3-Methoxytyramine + NADPH + Oxygen + H+ <=> 3-Methoxy-4,5-dihydroxyphenethylamine + NADP+ + H2O
KEGG reaction R13732

Equation:
3-Methoxytyramine + NADPH + Oxygen + H+ <=> 3-Methoxy-4,5-dihydroxyphenethylamine + NADP+ + H2O

Orthologs:
  tyramine/3-methoxytyramine hydroxylase (CYP76AD131, K29214)
